IRAK4 deficiency (TLR5)

Organism: Homo sapiens
Source: Reactome R-HSA-5603037

Parent pathway: Defects in Toll-like Receptor Cascades

Toll like receptor 5 (TLR5) specifically recognizes bacterial infection through binding of flagellin from pathogenic bacteria. Upon ligand binding, TLR5 dimers recruit MyD88 through their TIR domains. Then, MyD88 oligomerizes via its death domain (DD) and TIR domain and interacts with the interleukin-1 receptor-associated kinases (IRAKs) to form the Myddosome complex (MyD88:IRAK4:IRAK1/2) (Motshwene PG et al. 2009; Lin SC et al. 2010). The Myddosome complex transmits the signal leading to activation of transcription factors such as nuclear factor-kappaB (NFkB) and activator protein 1 (AP1). Studies have identified patients with autosomal recessive (AR) form of IRAK4 deficiency, a health condition with clinical manifestation in infancy or early childhood, that predisposes affected patients to recurrent pyogenic bacterial infection (e.g., Streptococcus pneumoniae and Staphylococcus aureus) (Picard C et al. 2003; Ku CL et al. 2007; Picard C et al. 2010; Picard C et al. 2011). Leukocytes derived from IRAK4-deficient patients display a lack of production of inflammatory cytokines such as TNF alpha, IL-6 and IL-1beta or a lack of CD62 ligand (CD62L) shedding from granulocytes following activation with flagellin, the TLR5 agonist (Picard C et al. 2003; McDonald DR et al. 2006; Ku CL et al. 2007). Patients with AR IRAK4 deficiency were found to bear homozygous or compound heterozygous mutations in the IRAK4 gene (Picard C et al. 2003; Ku CL et al. 2007; McDonald DR et al. 2006). Here we describe selective mutations, that have been functionally characterized. Cell-based assays as well as in vitro protein-interaction analyses with IRAK4 variants showed that the loss-of-function of defective IRAK4 can be caused by either an abolished protein production as a result of nonsense mutations (e.g.,Q293* and E402*) or an impaired interaction with MyD88 due to missense mutations (e.g., R12C) (Ku CL et al. 2007; Yamamoto T et al. 2014).
IRAK4 mediates immune responses downstream of all TLRs except for TLR3. Besides defective TLR5 signaling, the Reactome module describes the impact of functional deficiency of IRAK4 on TLR2/4 signaling pathways. We did not include defective TLR7, TLR8 and TLR9 signaling events, which are stimulated by nucleic acids upon viral infections, although studies using patients-derived blood cells have showed abolished cytokines production by peripheral blood mononuclear cells (PBMCs) and lack of CD62 ligand (CD62L) shedding from granulocytes in response to TLR7-9 agonists, i.e.,3M-13 (TLR7), 3M-2 (TLR8), R848 (TLR7 and 8) and CpG (TLR9) (McDonald DR et al. 2006; von Bernuth H et al. 2006; Ku CL et al. 2007). In addition to TLR-NFkB signaling axis the endosomic TLR7-9 activate IFN-alpha/beta and IFN-gamma responses, which have been also impaired in IRAK4-deficient PBMC (Yang K et al. 2005). However, IFN-alpha/beta and IFN-gamma production in response to 9 of 11 viruses tested was normal or weakly affected in IRAK-4-deficient blood cells, suggesting that IRAK-4-deficient patients may control viral infections by TLR7-9-independent production of IFNs (Yang K et al. 2005). So it is not yet possible to annotate a definitive molecular pathway between IRAK-4 deficiency and changes in TLR7-9 signaling.
Evidence (PubMed): 24316379, 21057262, 12297423, 21734245, 12637671, 17157666, 16286015, 17893200, 19592493, 20485341

Steps:

Step 1: IRAK4 deficiency blocks formation of the MyD88-IRAK4 Myddosome in the TLR5 pathway
Patients with an autosomal recessive form of IRAK4 deficiency bear homozygous or compound heterozygous mutations in IRAK4 gene, that result in increased susceptibility to pyogenic bacterial infections in early childhood (Picard C et al. 2010; Picard C et al. 2011). Most of the mutations are nonsense or frameshift, which create premature stop codons leading to abolished IRAK4 production (Picard C et al. 2003; Ku CL et al. 2007; Yamamoto T et al. 2014). Here we describe two nonsense mutations, IRAK4 Q293* and IRAK4 E402*, that have been shown to compromise TLR5 signaling in patients-derived peripheral blood mononucleated cells (PBMC) in response to bacterial flagellin, a TLR5 agonist (Ku CL et al. 2007). In addition, this Reactome event describes a missense variant IRAK4 R12C with expression level comparable to wild type (WT) protein when expressed in human embryonic kidney 293 (HEK293T) cells (Ku CL et al. 2007; Yamamoto T et al. 2014). Analytical gel filtration of recombinant WT or mutant IRAK4 and MyD88 proteins revealed that IRAK4 R12C failed to form a complex with MyD88. These results are in agreement with the nuclear magnetic resonance (NMR) titration study that showed a lower affinity of IRAK4 R12C variant towards 1H-15N-labeled MyD88 N-terminal domain (Yamamoto T et al. 2014; De S et al., 2018).
Failed reaction: it does not take place, and no products form. Normal inputs: oligo-MyD88:activated TLR5 or 10 [plasma membrane] + 4 IRAK4 variants [cytosol]
Where:
  oligo-MyD88:activated TLR5 or 10 = complex of Activated TLR5 or TLR10 homodimer, MyD88 oligomer
  Activated TLR5 or TLR10 homodimer = any of TLR10 homodimer bound to ligand, TLR5 homodimer:bacterial flagellin
  TLR10 homodimer bound to ligand = complex of TLR10 homodimer, Ligand recognized by TLR10
  TLR10 homodimer = complex of 2 TLR10
  TLR5 homodimer:bacterial flagellin = complex of 2 TLR5, Flagellin (fliC)
  MyD88 oligomer = complex of 6 MyD88
  IRAK4 variants = any of IRAK4 E402*, IRAK4 Q293*, IRAK4 R12C
Evidence (PubMed): 24316379, 21057262, 21734245, 12637671, 30115681, 17893200

Participating genes (4): IRAK4, MYD88, TLR10, TLR5
Escherichia coli K-12 genes: fliC